RHOT2 (ras homolog gene family, member T2)
Signalling relations curated in SPIKE. Organism: Homo sapiens.

- Member of: Rho GTPases (family)
- Interacts with: ZFYVE9 (IP) [PMID 15231748, 16189514]; TRAK1 (IP) [PMID 16630562]